Scaffold protein D13 (gene (REFSEQ) VACCINIA VIRUS; RIFAMPICIN TARGET, UniProt Q76ZR4, HMDBP14180); also called 62 kDa protein, Rifampicin resistance protein

Organism: Vaccinia virus Ankara
Specific function: Scaffold protein which forms a transitory spherical honeycomb lattice providing curvature and rigidity to the convex membrane of crescent and immature virions (IV). This association occurs concomitantly with viral membrane formation. Targeted by the drug rifampicin, which prevents the formation of this lattice, and hence virus morphogenesis. In the presence of rifampicin, irregularly shaped membranes that lack the honeycomb layer accumulate around areas of electron-dense viroplasm. This layer is lost from virions during maturation from IV to mature virion (MV), through the proteolysis of A17 N-terminus (By similarity).
Domains: Pox_Rif (PF03340)

Associated metabolites:
Rifampicin

Gene Ontology:
Biological process: response to antibiotic
Cellular component: membrane

References:
PMID 9601507